# (R)-Mevalonate <=> Mevalonyl-CoA
KEGG reaction R13751

Equation
(R)-Mevalonate <=> Mevalonyl-CoA

Substrate-product pairs
(R)-Mevalonate / Mevalonyl-CoA (RC00014)

Pathways
Biosynthesis of various siderophores (map00975)
Metabolic pathways (map01100)
Biosynthesis of secondary metabolites (map01110)

Modules
Fusarinine C biosynthesis, ornithine => fusarinine C (M01071)

Orthologs
mevalonyl-CoA ligase (SIDI, K22149)

Comment
mevalonyl-CoA ligase
unclear reaction

References
Poonsiri T et al. SidF, a dual substrate N5-acetyl-N5-hydroxy-L-ornithine transacetylase involved  in Aspergillus fumigatus siderophore biosynthesis. J Struct Biol X 11:100119 (2025) PMID:39845173
